Reaction: PMF (MNXM01) [side 1] + Nonanoyl CoA (MNXM1093438) [side 1] + diphosphate (MNXM11) [side 1] + AMP (MNXM728294) [side 1] = PMF (MNXM01) [side 2] + nonanoate (MNXM12480) [side 2] + ATP (MNXM3) [side 1] + CoA (MNXM727276) [side 1]
Not balanced or not checked. Transport between compartments.

The same reaction in each source database:
- BiGG: AMP C10H12N5O7P [cytosol] + H+ [cytosol] + Diphosphate [cytosol] + Nonanoyl CoA [cytosol] = ATP C10H12N5O13P3 [cytosol] + Coenzyme A [cytosol] + H+ [periplasm] + Nonanoate C9H17O2 [periplasm]

Names: Fatty acid CoA ligase nonanoic acid transport via vectoral Co A coupling

Source identifiers: BiGG FACOAL90t2pp
MetaNetX MNXR157259
